Reaction: hexadecanoyl-CoA (MNXM1106160) + sphing-4-enine (MNXM1364421) = N-Palmitoyl-D-sphingosine (MNXM1371310) + H(+) (MNXM1) + CoA (MNXM727276)
Mass and charge balanced.
Compounds:
- hexadecanoyl-CoA (MNXM1106160; chebi:57379), C37H62N7O17P3S, charge -4, SMILES CCCCCCCCCCCCCCCC(=O)SCCNC(=O)CCNC(=O)[C@H](O)C(C)(C)COP(=O)([O-])OP(=O)([O-])OC[C@H]1O[C@@H](N2C=NC3=C2N=CN=C3N)[C@H](O)[C@@H]1OP(=O)([O-])[O-]
- sphing-4-enine (MNXM1364421; chebi:57756), C18H38NO2, charge 1, SMILES CCCCCCCCCCCCC/C=C/[C@@H](O)[C@@H]([NH3+])CO
- N-Palmitoyl-D-sphingosine (MNXM1371310; sabiorkM:25586), C34H67NO3, charge 0, SMILES CCCCCCCCCCCCCC=CC(O)C(CO)N=C(O)CCCCCCCCCCCCCCC
- H(+) (MNXM1; mnx:PROTON), H, charge 1, SMILES [H+]
- CoA (MNXM727276; chebi:57287), C21H32N7O16P3S, charge -4, SMILES CC(C)(COP(=O)([O-])OP(=O)([O-])OC[C@H]1O[C@@H](N2C=NC3=C2N=CN=C3N)[C@H](O)[C@@H]1OP(=O)([O-])[O-])[C@@H](O)C(=O)NCCC(=O)NCCS

The same reaction in each source database:
- SABIO-RK: Palmitoyl-CoA + D-Sphingosine = Coenzyme A + N-Palmitoyl-D-sphingosine

Names: sphingosine N-acyltransferase
EC numbers: 2.3.1.24 (sphingosine N-acyltransferase)
Source identifiers: SABIO-RK 10641
MetaNetX MNXR197287
